Organism: Homo sapiens
Source: UniProt family, family

Members (23):
1. FAM90A1, FAM90A10, FAM90A11, FAM90A12, FAM90A13, FAM90A14, FAM90A15, FAM90A16, FAM90A17, FAM90A18, FAM90A19, FAM90A20, FAM90A22, FAM90A23, FAM90A24, FAM90A26, FAM90A27P, FAM90A2P, FAM90A3, FAM90A5, FAM90A7, FAM90A8, FAM90A9

Category: FAM90